Reaction: aldehydo-D-ribose 5-phosphate (MNXM1363911) + a pyrimidine nucleobase (MNXM79941) = pyrimidine ribonucleotide (MNXM79960) + H2O (WATER)
Not balanced or not checked.

The same reaction in each source database:
- MetaCyc: a pyrimidine ribonucleotide + H2O => D-ribose 5-phosphate + a pyrimidine base

Names: pyrimidine-5'-nucleotide nucleosidase
EC numbers: 3.2.2.10 (pyrimidine-5'-nucleotide nucleosidase)
Source identifiers: MetaCyc 3.2.2.10-RXN
MetaNetX MNXR143758
